Equation: (20S)-ginsenoside Rg3 + UDP-alpha-D-glucose = (20S)-ginsenoside Rd + UDP + H(+)
Participants:
- (20S)-ginsenoside Rg3: CHEBI:67991; formula C42H72O13, charge 0; SMILES CC(C)=CCC[C@](C)(O)[C@H]1CC[C@]2(C)[C@@H]1[C@H](O)C[C@@H]1[C@@]3(C)CC[C@H](O[C@@H]4O[C@H](CO)[C@@H](O)[C@H](O)[C@H]4O[C@@H]4O[C@H](CO)[C@@H](O)[C@H](O)[C@H]4O)C(C)(C)[C@@H]3CC[C@]12C
- UDP-alpha-D-glucose [UDP-α-D-glucose(2−)]: CHEBI:58885; formula C15H22N2O17P2, charge -2; SMILES O=c1ccn([C@@H]2O[C@H](COP(=O)([O-])OP(=O)([O-])O[C@H]3O[C@H](CO)[C@@H](O)[C@H](O)[C@H]3O)[C@@H](O)[C@H]2O)c(=O)[nH]1
- (20S)-ginsenoside Rd [ginsenoside Rd]: CHEBI:67988; formula C48H82O18, charge 0; SMILES CC(C)=CCC[C@](C)(O[C@@H]1O[C@H](CO)[C@@H](O)[C@H](O)[C@H]1O)[C@H]1CC[C@]2(C)[C@@H]1[C@H](O)C[C@@H]1[C@@]3(C)CC[C@H](O[C@@H]4O[C@H](CO)[C@@H](O)[C@H](O)[C@H]4O[C@@H]4O[C@H](CO)[C@@H](O)[C@H](O)[C@H]4O)C(C)(C)[C@@H]3CC[C@]12C
- UDP [UDP(3−)]: CHEBI:58223; formula C9H11N2O12P2, charge -3; SMILES O=c1ccn([C@@H]2O[C@H](COP(=O)([O-])OP(=O)([O-])[O-])[C@@H](O)[C@H]2O)c(=O)[nH]1
- H(+) [hydron]: CHEBI:15378; formula H, charge 1; SMILES [H+]
Reaction SMILES (left to right): [H][C@]12C[C@@H](O)[C@]3([H])[C@@]([H])([C@@](C)(O)CCC=C(C)C)CC[C@@]3(C)[C@]1(C)CC[C@@]1([H])C(C)(C)[C@@H](O[C@@H]3O[C@H](CO)[C@@H](O)[C@H](O)[C@H]3O[C@@H]3O[C@H](CO)[C@@H](O)[C@H](O)[C@H]3O)CC[C@]21C.O=C1C=CN([C@@H]2O[C@H](COP(=O)([O-])OP(=O)([O-])O[C@H]3O[C@H](CO)[C@@H](O)[C@H](O)[C@H]3O)[C@@H](O)[C@H]2O)C(=O)N1>>[H][C@]12C[C@@H](O)[C@]3([H])[C@@]([H])([C@](C)(CCC=C(C)C)O[C@@H]4O[C@H](CO)[C@@H](O)[C@H](O)[C@H]4O)CC[C@@]3(C)[C@]1(C)CC[C@@]1([H])C(C)(C)[C@@H](O[C@@H]3O[C@H](CO)[C@@H](O)[C@H](O)[C@H]3O[C@@H]3O[C@H](CO)[C@@H](O)[C@H](O)[C@H]3O)CC[C@]21C.O=C1C=CN([C@@H]2O[C@H](COP(=O)([O-])OP(=O)([O-])[O-])[C@@H](O)[C@H]2O)C(=O)N1.[H+]
Status: approved, chemically balanced.

Enzymes curated in Swiss-Prot (2 proteins, 1 organisms):
- Panax ginseng (Korean ginseng): UGT1 (A0A068J840; physiological direction left-to-right; experimental; PMID:26032089); UGT101 (A0A0K0PVM5; physiological direction left-to-right; experimental; PMID:26032089)

Literature: PMID:24603359, PMID:26032089

Enzyme classification: EC 2.4.1.363, ginsenoside 20-O-glucosyltransferase
Cross-references: MetaCyc RXN-19704
Rhea entry RHEA:57984.
